Pathway figure: The sweet side of HIF
Paper: The sweet side of HIF. Volker H. Haase. Kidney Int. ;78(1):10-13. PMC3789845, F1
Automatic matches of the figure's words to Homo sapiens gene names (unchecked): IMMT, EP300, OPN1LW, HIF1A, MLXIPL

Caption: Under normoxia, HIF-1α is hydroxylated by prolyl-4-hydroxylases and targeted for proteasomal degradation by the pVHL–E3 ubiquitin ligase complex. When prolyl-4-hydroxylation is inhibited—for example, in the absence of molecular oxygen—HIF-1α is not degraded and translocates to the nucleus, where it heterodimerizes with the aryl hydrocarbon receptor nuclear translocator (ARNT). HIF-1α/ARNT heterodimers bind to the HIF consensus binding site, RCGTG, followed by transactivation of target genes. Nitric oxide, reactive oxygen species, the Krebs cycle metabolites succinate and fumarate, cobalt chloride, and iron chelators such as desferrioxamine inhibit HIF prolyl-4-hydroxylation in the presence of oxygen. In normoxic mesangial cells, hyperglycemia results in increased HIF-1α protein levels and increased expression of HIF-regulated genes (for example, PAI-1 and CTGF) irrespective of oxygen levels. Increased glucose flux results in the conversion of glucose-6-phosphate to xylulose-5-phosphate by the hexose monophosphate shunt pathway. Xylulose-5-phosphate activates protein phosphatase 2A, which in turn dephosphorylates carbohydrate response element binding protein (ChREBP), allowing for its nuclear translocation. In mesangial cells ChREBP binds to the proximal HIF1A promoter, stimulating its transcription. The proposed mechanism for ChREBP activation in mesangial cells is based on studies with hepatocytes. CBP, CREB-binding protein; CoCl2, cobalt chloride; CTGF, connective tissue growth factor; Fe2+, ferrous iron; HMP, hexose monophosphate; Mlx, Max-like protein X; NO, nitric oxide; PAI-1, plasminogen activator inhibitor-1; PP2A, protein phosphatase 2A; ROS, reactive oxygen species.
